hsa-miR-1537-5p
Homo sapiens, miRTarBase

Content: experimentally tested microRNA to target interactions; genes are those of the organism named

Weak evidence from HITS-CLIP, PMID 19536157 (5):
- ABHD15 (abhydrolase domain containing 15)
- CERS4 (ceramide synthase 4)
- LRRC2 (leucine rich repeat containing 2)
- SHROOM3 (shroom family member 3)
- TRIP4 (thyroid hormone receptor interactor 4)

Weak evidence from HITS-CLIP, PMID 23313552 (2):
CALU, RHOBTB3

Weak evidence from HITS-CLIP, PMID 23824327 (5):
MPV17L, NDST3, NRXN1, PAFAH1B1, SLC9A8

Weak evidence from HITS-CLIP, PMID 24906430 (1):
PRKCB

Weak evidence from HITS-CLIP, PMID 28735896 (3):
CPE SAMTOR THRB

Weak evidence from PAR-CLIP, PMID 21572407 (3):
- PYURF (PIGY upstream open reading frame)
- LIN28B (lin-28 RNA binding posttranscriptional regulator B)
- FYRD1 (FYRN and FYRC domains INO80 complex interactor 1)

Weak evidence from PAR-CLIP, PMID 22012620 (2):
- DCAF16 (DDB1 and CUL4 associated factor 16)
- PHF5A (PHD finger protein 5A)

Weak evidence from PAR-CLIP, PMID 23446348 (4):
- OTX1 (orthodenticle homeobox 1)
- IGF2BP1 (insulin like growth factor 2 mRNA binding protein 1)
- ZFAND4 (zinc finger AN1-type containing 4)
- NAP1L1 (nucleosome assembly protein 1 like 1)

Weak evidence from PAR-CLIP, PMID 23592263 (4):
- ABL1 (ABL proto-oncogene 1, non-receptor tyrosine kinase)
- ATP5MC3 (ATP synthase membrane subunit c locus 3)
- TMEM64 (transmembrane protein 64)
- ZBTB33 (zinc finger and BTB domain containing 33)

Weak evidence from PAR-CLIP, PMID 24398324 (1):
- TXNIP (thioredoxin interacting protein)

Weak evidence from PAR-CLIP, PMID 26701625 (3):
CDKN1A, CELF1, ZNF740

Weak evidence from PAR-CLIP, PMID 27292025 (1):
UBBP4
